BioModels MODEL7743444866: Radulescu2008_NFkB_hierarchy_M_14_25_33

Publication: PMID 18854041

NFkB model M(14,25,33)
This is a model of NFkB pathway functioning from hierarchy of models of decreasing complexity, created to demonstrate application of model reduction methods
Radulescu O, Gorban A., Zinovyev A., Lilienbaum. A. Robust simplifications of multiscale models in
The models are provided in CellDesigner v3.5 format. The name of the model M(x,y,z) should be
x - number of species y - number of reactions
Simulation protocol: The model can be simulated in CellDesigner directly, or in any simulator supporting events. The simulation period should be set up in 40 hours (t=144000 sec). The 'signal' event applies signal to the
For additional information please contact

Compartments: default; nucleus

Species
- IkB_alpha [nucleus]: symbol s93; protein; initial 0
- sa13_degraded [default]: symbol s122; degraded; initial 0; fixed
- IkB_alpha [default]: symbol s123; protein; initial 0
- sa12_degraded [default]: symbol s124; degraded; initial 0
- A20 [nucleus]: symbol s126; gene; initial 0
- mRNAA20 [default]: symbol s127; rna; initial 0
- A20 [default]: symbol s128; protein; initial 0
- sa444_degraded [default]: symbol s129; degraded; initial 0; fixed
- IKKi [default]: symbol s130; protein; initial 0
- sa19_degraded [default]: symbol s131; degraded; initial 0; fixed
- IKKa [default]: symbol s132; protein; initial 0
- IKKn [default]: symbol s133; protein; initial 0
- sa20_degraded [default]: symbol s134; degraded; initial 0; fixed
- IKK [nucleus]: symbol s150; gene; initial 0
- sa96_degraded [default]: symbol s153; degraded; initial 0; fixed
- sa97_degraded [default]: symbol s154; degraded; initial 0; fixed
- mRNAIKB_alpha [default]: symbol s178; rna; initial 0
- NFkB:IkB_alpha [default]: symbol s188; complex; initial 0.166
- NFkB:IKKa:Ikb_alpha [default]: symbol s189; complex; initial 0
- NFkB [default]: symbol s190; complex; initial 0
- IKKa:IKB_alpha [default]: symbol s191; complex; initial 0
- NFkB:IkB_alpha [nucleus]: symbol s192; complex; initial 0
- NFkB [nucleus]: symbol s195; complex; initial 0
- IKB_alpha [nucleus]: symbol s177; gene; initial 0

Reactions
1. re44 (transcriptional activation): IKB_alpha [nucleus] => mRNAIKB_alpha [default]
   catalysts: IkB_alpha [nucleus], NFkB [nucleus]
   rate = (k26p1 * (s93 + k26p5) + k26p2 * (s195 + k26p5)) / ((s93 + k26p5) * (s195 + k26p5) + k26p3 * (s93 + k26p5) + k26p4 * (s195 + k26p5))
2. re45: mRNAIKB_alpha [default] => sa12_degraded [default]
   rate = k27 * s178
3. re46: IkB_alpha [default] => sa13_degraded [default]
   rate = k21 * s123
4. re47 (translational activation): mRNAIKB_alpha [default] => IkB_alpha [default] + mRNAIKB_alpha [default]
   rate = k22 * s178
5. re48 (transcriptional activation): A20 [nucleus] => mRNAA20 [default]
   catalyst: NFkB [nucleus]
   rate = k19 + k20 * s195
6. re49: IKKn [default] => IKKa [default] (active)
   rate = k1 * s133
7. re52: NFkB:IkB_alpha [default] => NFkB [default]
   rate = k12 * s188
8. re53: IKKn [default] => sa19_degraded [default]
   rate = k2 * s133
9. re56: IKKa [default] (active) => sa20_degraded [default]
   rate = k6 * s132
10. re57: IKKa:IKB_alpha [default] => IKKa [default] (active)
   rate = k8 * s191
11. re58 (heterodimer association): IKKa [default] (active) + NFkB:IkB_alpha [default] => NFkB:IKKa:Ikb_alpha [default]
   rate = k9 * s132 * s188
12. re59 (dissociation): NFkB:IKKa:Ikb_alpha [default] => NFkB [default] + IKKa [default] (active)
   rate = k10 * s189
13. re60: IKKi [default] => sa444_degraded [default]
   rate = k11 * s130
14. re61 (translational activation): mRNAA20 [default] => A20 [default] + mRNAA20 [default]
   rate = k16 * s127
15. re63: IKKa [default] (active) => IKKi [default]
   catalyst: A20 [default]
   rate = k5 * s132 + k4 * s132 * s128
16. re64 (transcriptional activation): IKK [nucleus] => IKKn [default]
   rate = k3
17. re65 (heterodimer association): IkB_alpha [default] + NFkB [default] => NFkB:IkB_alpha [default]
   rate = kf13 * s190 * s123 - kr13 * s188
18. re66 (heterodimer association): IkB_alpha [default] + IKKa [default] (active) => IKKa:IKB_alpha [default]
   rate = k7 * s132 * s123
19. re67 (transport): NFkB [default] => 5 NFkB [nucleus]
   rate = kf15 * s190 - kr15 * s195
20. re68 (transport): 5 NFkB:IkB_alpha [nucleus] => NFkB:IkB_alpha [default]
   rate = kf28 * s192 - kr28 * s188
21. re69 (heterodimer association): NFkB [nucleus] + IkB_alpha [nucleus] => NFkB:IkB_alpha [nucleus]
   rate = kf14 * s195 * s93 - kr14 * s192
22. re70: mRNAA20 [default] => sa96_degraded [default]
   rate = k17 * s127
23. re71: A20 [default] => sa97_degraded [default]
   rate = k18 * s128
24. re72 (transport): IkB_alpha [default] => 5 IkB_alpha [nucleus]
   rate = kf23 * s123 - kr23 * s93

Parameters
k1 = 0; k2 = 0.000125; k3 = 1e-05; k4 = 0.1; k5 = 0.0015; k6 = 0.000125; k7 = 0.24; k8 = 0.1; k9 = 1.2; k10 = 0.1; k11 = 0.000125; k12 = 2e-05
kf13 = 0.5; kr13 = 0; kf14 = 0.5; kr14 = 0; kf15 = 0.0025; kr15 = 8e-05; k16 = 0.5; k17 = 0.0004; k18 = 0.0003; k20 = 5e-07; k19 = 0; k21 = 0.0001
k22 = 0.5; kf23 = 0.001; kr23 = 0.0005; k25 = 0; k27 = 0.0004; kf28 = 0.01; kr28 = 0; kf32 = 10; kr32 = 0.0001; k42 = 0.0005; k43 = 0.1; k33 = 0.0005
k34 = 0.1; k69 = 0.006; k70 = 0.06; k49 = 0.0005; k50 = 0.02; k61 = 0.06; k62 = 0.6; k35 = 0.01; k36 = 0.0041; k37 = 5e-05; k38 = 6e-05; k39 = 0.00013
k40 = 6.4e-05; kf41 = 10; kr41 = 0.0001; k44 = 0.016; k45 = 0.0053; k46 = 5e-05; k47 = 6.4e-05; kf48 = 10; kr48 = 0.0001; k51 = 0.025; kf52 = 0.003; kr52 = 0.001
k53 = 0.0002; k54 = 0.0002; kf55 = 0.62; kr55 = 0.00048; kf56 = 0.62; kr56 = 0.00048; kf57 = 18.4; kr57 = 0.055; kf58 = 18.4; kr58 = 0.055; kf59 = 0.0038; kr59 = 8e-13
kf60 = 0.0038; kr60 = 8e-13; kf63 = 0.62; kr63 = 0.00048; kf64 = 0.62; kr64 = 0.00048; kf65 = 18.4; kr65 = 0.055; kf66 = 18.4; kr66 = 0.055; kf67 = 0.0038; kr67 = 8e-13
kf68 = 0.0038; kr68 = 8e-13; k71 = 0.0002; k72 = 0.0002; P0 (concentration of promoters) = 6.66e-06; k45p (=k43*k45*P0 / k46) = 7.07e-05; k39p1 (=k36*k39*P0*k34*kf68/(k37*kf64*(k38+k39))) = 2.2925e-07; k39p2 (=k39*k36*kr66*k70*P0/(k37*kf66*(k38+k39))) = 6.7e-08; k39p3 (=kf68/kf64) = 0.0061; k39p4 (=kr66/kf66) = 0.003; k39p5 (dummy) = 1e-10; k26p1 (=P0*k50*k60/k56) = 8.172e-10
k26p2 (=P0*kr58*k62/kf58) = 1.1957e-08; k26p3 (=kf60/kf56) = 0.0061; k26p4 (=kr58/kf58) = 0.003; k26p5 (dummy) = 1e-10

Events
- signal: when time > 72000, set k1 = 0.0025